MNXR178265: RXN-7711.m

Reaction: NADP(+) (MNXM5) + Fatty-Acyl-CoA (MNXM729262) = TRANS-D2-ENOYL-COA (MNXM683727) + NADPH (MNXM738702)
Not balanced or not checked.
EC numbers: 1.3.1.38 (trans-2-enoyl-CoA reductase (NADPH))

The same reaction in each source database:
- ModelSEED rxn28358 (RXN-7711.m): NADPH + TRANS-D2-ENOYL-COA = NADP + Fatty-Acyl-CoA
